Protein-protein connection networks among the eight genes involved in PPARG-MI signaling pathways
Integrating Literature-Based Knowledge Database and Expression Data to Explore Molecular Pathways Connecting PPARG and Myocardial Infarction. Rongyuan Cao, et al. PPAR Res. 2020;2020:1892375. PMC7284928, F2

Protein-protein connection networks among the eight genes involved in PPARG-MI signaling pathways. The network was built using Pathway Studio (http://www.pathwaystudio.com). One or more references supported each relationship within the network. + represents positive regulation; -| is negative.

Possible Homo sapiens genes, matched automatically to the figure's text: PPARG, MYD88, ACADM, RELA
Possible Mus musculus genes, matched automatically to the figure's text: Pparg, Myd88, Acadm, Rela
